Curated chemical-gene interactions, Comparative Toxicogenomics Database
Organism: Homo sapiens

The compound binds to protein:
- SRC (PMID 32278787)

Compound: DDOH (MeSH C021112)
